A lipid-related gene of Mus musculus (LIPID MAPS Proteome Database).

EC Number: 2.7.11.2
Catalytic Activity: ATP + [pyruvate dehydrogenase (acetyl- transferring)] = ADP + [pyruvate dehydrogenase (acetyl- transferring)] phosphate.
Function: Kinase that plays a key role in regulation of glucose and fatty acid metabolism and homeostasis via phosphorylation of the pyruvate dehydrogenase subunits PDHA1 and PDHA2. This inhibits pyruvate dehydrogenase activity, and thereby regulates metabolite flux through the tricarboxylic acid cycle, down-regulates aerobic respiration and inhibits the formation of acetyl-coenzyme A from pyruvate. Plays an important role in cellular responses to hypoxia and is important for cell proliferation under hypoxia. Protects cells against apoptosis in response to hypoxia and oxidative stress (By similarity). {ECO:0000250}.
Induction: Up-regulated by glucose and palmitate. Up- regulated via the HIF1A signaling pathway in response to hypoxia. {ECO:0000269 PubMed:16517406, ECO:0000269 PubMed:16631612}.
Ptm: Phosphorylated by constitutively activated ABL1, FGFR1, FLT3 and JAK2 (in vitro), and this may also occur in cancer cells that express constitutively activated ABL1, FGFR1, FLT3 and JAK2. Phosphorylation at Tyr-241 and Tyr-242 strongly increases kinase activity, while phosphorylation at Tyr-136 has a lesser effect (By similarity). {ECO:0000250}.
Similarity: Belongs to the PDK/BCKDK protein kinase family. {ECO:0000305}.
Similarity: Contains 1 histidine kinase domain. {ECO:0000255 PROSITE-ProRule:PRU00107}.
Subcellular Location: Mitochondrion matrix {ECO:0000250}.
Subunit: Homodimer, and heterodimer with PDK2. Interacts with the pyruvate dehydrogenase complex subunit DLAT, and is part of the multimeric pyruvate dehydrogenase complex that contains multiple copies of pyruvate dehydrogenase (E1), dihydrolipoamide acetyltransferase (DLAT, E2) and lipoamide dehydrogenase (DLD, E3) (By similarity). {ECO:0000250}.
KEGG pathways: HIF-1 signaling pathway
Reactome pathways: Regulation of pyruvate dehydrogenase (PDH) complex
GO function: ATP binding (IEA); protein serine/threonine kinase activity (IEA); pyruvate dehydrogenase (acetyl-transferring) kinase activity (ISS)
GO process: cell proliferation (ISS); glucose metabolic process (IEA); hypoxia-inducible factor-1alpha signaling pathway (ISS); intracellular signal transduction (ISA); intrinsic apoptotic signaling pathway in response to oxidative stress (ISS); protein phosphorylation (ISS); regulation of acetyl-CoA biosynthetic process from pyruvate (IMP); regulation of glucose metabolic process (ISS)
GO component: mitochondrial pyruvate dehydrogenase complex (IDA); mitochondrion (IDA); plasma membrane (ISA)
Domains: Branched-chain alpha-ketoacid dehydrogenase kinase/Pyruvate dehydrogenase kinase, N-terminal; Histidine kinase-like ATPase, C-terminal domain; Signal transduction histidine kinase, core

Together, these records describe Pdk1, pyruvate dehydrogenase kinase, isoenzyme 1 (Mus musculus).